[Thyroglobulin]-L-thyroxine <=> Thyroxine
KEGG reaction R08525

## Equation
[Thyroglobulin]-L-thyroxine <=> Thyroxine

## Compounds
* Thyroxine (C01829, C15H11I4NO4)
* [Thyroglobulin]-L-thyroxine (C16729, C16H10I4N2O4R2)

## Comment
* hydrolyzed by some peptidases
* incomplete reaction
